Category: Nuclear bodies;Nucleoplasm
Organism: Homo sapiens
Source: HPA subcellular, main location

Members (118):
- ANKMY1, ANKRD29, ANKRD62, APOL6, ARNT, ATF7IP, BCL9, BMI1, BRCA1, BRF1, CABLES1, CBX1, CCAR2, CCDC159, CCNA1, CCNL1, CDKN1A, CDKN1C, CFAP337, CRTC1, CTCFL, DAXX, DBF4, DCLRE1B, DGCR8, DRG1, DVL2, EAF1, EEFSEC, EHMT1, ERCC4, EVPLL, EXOC6B, EYA1, FANCD2, FGF2, FHAD1, FOXC2, GEMIN2, GEMIN6, GON4L, GTF2B, H1-0, HIF1A, HOXB7, ICE1, ICE2, ID2, IKZF2, IKZF4
- INCA1, INO80, KAT6B, KCTD13, MAF, MAGEA11, MDC1, MED11, MTMR10, NCOA2, NCOA7, NELFCD, NELFE, NMNAT1, NPAS4, NPAT, OBI1, PABIR1, PALM3, PARP3, PLSCR4, PNMA8A, POLE2, RAD18, RANBP17, RMI1, RNF169, RNF4, RNF41, RPA2, RXRG, SAP18, SH3BP5, SIM2, SKIC2, SLTM, SMIM2, SNAPC2, SNAPC3, STAT4, STK32B, STK35, SUMO2, SUMO3, SUMO4, TC2N, TCF7L2, TDP2, TERF2, TERF2IP
- TMEM255A, TOPBP1, TRAK2, TRIM22, TRIP4, TSC22D1, WWTR1, YY2, ZBTB20, ZBTB5, ZKSCAN1, ZNF32, ZNF470, ZNF565, ZNF717, ZNF792, ZNF8, ZWINT